3,3'-diiodothyronine
Homo sapiens, Comparative Toxicogenomics Database, MeSH C030629

Interactions in context:
- [DIO1 protein results in increased metabolism of Triiodothyronine, Reverse] which results in increased abundance of 3,3'-diiodothyronine (PMID 21565810)
- Iodoacetates inhibits the reaction [[DIO1 protein results in increased metabolism of Triiodothyronine, Reverse] which results in increased abundance of 3,3'-diiodothyronine] (PMID 21565810)
- 3,3'-diiodothyronine inhibits the reaction [SULT1A1 protein results in increased sulfation of 4-nitrophenol] (PMID 15531517)
- 3,3'-diiodothyronine inhibits the reaction [SULT1A3 protein results in increased sulfation of Dopamine] (PMID 15531517)
